DEVELOPMENT OF NOVEL PHOSPHODIESTERASE 5 INHIBITORS FOR THE THERAPY OF ALZHEIMER’S DISEASE.
DEVELOPMENT OF NOVEL PHOSPHODIESTERASE 5 INHIBITORS FOR THE THERAPY OF ALZHEIMER’S DISEASE. Elisa Zuccarello, et al. Biochem Pharmacol. ;176:113818-113818. PMC7263960, F1

Nitric oxide signaling pathway in the brain. NO, produced by NOS, binds to and activates sGC, which catalyzes the production of cGMP, a second messenger activator of PKG. Levels of cGMP are regulated by the cGMP-degrading enzyme PDE5. Finally, PKG phosphorylates CREB protein, an important transcription factor responsible for the expression of memory-related genes. An alternative route shows the activation of the PI3k/Akt signaling pathway by PKG, leading to the promotion of cell survival. S-nitrosylation of NP associated with CREB-binding genes facilitates the activation of CREB, while S-nitrosylation of NMDAR inhibits the receptor activity. At the presynaptic neurons, NO is involved in the retrograde signaling and promotes the release of neurotransmitters, like glutamate, after activation of the sGC/cGMP/PKG pathway. CaMKII: Ca2+/calmodulin-dependent protein kinase II; cGMP: cyclic guanosine monophosphate; CREB: cAMP response element-binding element; NMDAR: N-methyl-D-aspartate receptor; NO: nitric oxide; NOS: nitric oxide synthase; NP: nuclear proteins; PI3k: phosphatidylinositol 3-kinase; PDE: phosphodiesterase; PKG: protein kinase G; SNO: S-nitrosothiol; sGC: soluble guanylate cyclase.
